Relations of Homo sapiens MREG in Comparative Toxicogenomics Database, through Pathway Commons
Pathway Commons computed the links between genes from records about chemicals. Many just mean that two genes share a chemical or a treatment in the cited papers.

MREG has its expression controlled by EGF [PMID 24758408].
MREG has its state changed by AQP7 [PMID 11972053, 32406909]; AQP9 [PMID 11972053, 19341753, 32406909]; AS3MT [PMID 28537708, 32406909]; CTSL [PMID 23968587, 32406909]; GSTO1 [PMID 16930657, 32406909]; PNP [PMID 12928150, 19248796, 32406909]; SLCO1B1 [PMID 16479312, 32406909].
MREG is affected by (-)-demecolcine [PMID 23649840]; 17beta-estradiol [PMID 21795739, 22574217, 24758408]; 2,2',4,4'-Tetrabromodiphenyl ether [PMID 23146750]; CGP 52608 [PMID 28238834]; FR900359 [PMID 37730182]; N(alpha)-methyl-L-tryptophan [PMID 31054353]; S-(1,2-dichlorovinyl)-L-cysteine [PMID 35811015]; afimoxifene [PMID 21233418]; aflatoxin B1 [PMID 20106945, 22100608, 30157460, 32234424]; all-trans-retinoic acid [PMID 33167477]; arsenite(3-) [PMID 32406909]; benzo[a]pyrene [PMID 30157460, 32234424]; benzo[a]pyrene diol epoxide I [PMID 19150397]; bisphenol A [PMID 31601247]; calcitriol [PMID 26485663]; carbamazepine [PMID 25979313]; copper(II) sulfate [PMID 19549813]; cyclosporin A [PMID 25562108]; estrogen [PMID 21233418]; leflunomide [PMID 28988120]; lipopolysaccharide [PMID 35811015]; methyl methanesulfonate [PMID 23649840]; paracetamol [PMID 29067470]; protein kinase inhibitor [PMID 28003376]; sodium arsenite [PMID 34032870].
MREG is affected by valproic acid [PMID 19101580, 25979313, 27188386]; vorinostat [PMID 27188386]; zoledronic acid [PMID 20977926].
MREG is in a complex with G3BP1; RORA.